Organism: Desulforapulum autotrophicum (strain ATCC 43914 / DSM 3382 / VKM B-1955 / HRM2) (Desulfobacterium autotrophicum)

Sub-pathway: 4-methyl-5-(2-phosphoethyl)-thiazole from 5-(2-hydroxyethyl)-4-methylthiazole
Step 1 of 1: Hydroxyethylthiazole kinase, gene thiM (HRM2_38120), UniProt C0QAT7, EC 2.7.1.50
  5-(2-hydroxyethyl)-4-methylthiazole + ATP = 4-methyl-5-(2-phosphooxyethyl)-thiazole + ADP + H(+) [RHEA:24212]
  Cofactors: Mg(2+)
  Evidence for the pathway: by sequence model

Pathway: thiamine diphosphate biosynthesis (cofactor biosynthesis) in Desulforapulum autotrophicum (strain ATCC 43914 / DSM 3382 / VKM B-1955 / HRM2) (Desulfobacterium autotrophicum).
